Delta(3)-Delta(2)-enoyl-CoA isomerase
Rhea reaction RHEA:23716

Enzyme classification: EC 5.3.3.8, Delta(3)-Delta(2)-enoyl-CoA isomerase
Equation: (3Z)-dodecenoyl-CoA = (2E)-dodecenoyl-CoA
Left side:
- (3Z)-dodecenoyl-CoA [cis-dodec-3-enoyl-CoA(4−)]: CHEBI:58543; formula C33H52N7O17P3S, charge -4; SMILES CCCCCCCC/C=C\CC(=O)SCCNC(=O)CCNC(=O)[C@H](O)C(C)(C)COP(=O)([O-])OP(=O)([O-])OC[C@H]1O[C@@H](n2cnc3c(N)ncnc32)[C@H](O)[C@@H]1OP(=O)([O-])[O-]
Right side:
- (2E)-dodecenoyl-CoA [trans-dodec-2-enoyl-CoA(4−)]: CHEBI:57330; formula C33H52N7O17P3S, charge -4; SMILES CCCCCCCCC/C=C/C(=O)SCCNC(=O)CCNC(=O)[C@H](O)C(C)(C)COP(=O)([O-])OP(=O)([O-])OC[C@H]1O[C@@H](n2cnc3c(N)ncnc32)[C@H](O)[C@@H]1OP(=O)([O-])[O-]
Reaction SMILES (left to right): CCCCCCCC/C=C\CC(=O)SCCNC(=O)CCNC(=O)[C@H](O)C(C)(C)COP(=O)([O-])OP(=O)([O-])OC[C@H]1O[C@@H](N2C=NC3=C2N=CN=C3N)[C@H](O)[C@@H]1OP(=O)([O-])[O-]>>CCCCCCCCC/C=C/C(=O)SCCNC(=O)CCNC(=O)[C@H](O)C(C)(C)COP(=O)([O-])OP(=O)([O-])OC[C@H]1O[C@@H](N2C=NC3=C2N=CN=C3N)[C@H](O)[C@@H]1OP(=O)([O-])[O-]
Status: approved, chemically balanced.
Gene Ontology function: GO:0004165 delta(3)-delta(2)-enoyl-CoA isomerase activity
Cross-references: M-CSA M0341; KEGG R04100; EcoCyc RXN-7931; MetaCyc RXN-7931
Specific form of: a (3Z)-enoyl-CoA = a 4-saturated (2E)-enoyl-CoA (RHEA:45900)

Enzymes curated in Swiss-Prot (6 proteins, 3 organisms):
- Homo sapiens (Human): ECI2, Enoyl-CoA delta isomerase 2 (O75521; physiological direction left-to-right; curator inference; PMID:10419495); ECI1, Enoyl-CoA delta isomerase 1, mitochondrial (P42126; physiological direction left-to-right; curator inference; PMID:26474213, PMID:7818490)
- Mus musculus (Mouse): Eci1, Enoyl-CoA delta isomerase 1, mitochondrial (P42125; physiological direction left-to-right; by similarity); Eci2, Enoyl-CoA delta isomerase 2 (Q9WUR2; physiological direction left-to-right; by similarity)
- Rattus norvegicus (Rat): Eci1, Enoyl-CoA delta isomerase 1, mitochondrial (P23965; physiological direction left-to-right; curator inference; PMID:11781327); Eci2, Enoyl-CoA delta isomerase 2 (Q5XIC0; physiological direction left-to-right; by similarity)

Literature: PMID:5830064, PMID:376522, PMID:11781327, PMID:738702
